A KEGG ortholog group

Diseases
* Parkinson disease (H00057)

Functional classification
* KEGG Orthology (KO) > Brite Hierarchies > Protein families: genetic information processing > Ubiquitin system
* Ubiquitin system > Ubiquitin ligases (E3) > Multi subunit type E3 > SCF complex > Target recognizing subunit (F-box)

This ortholog is F-box protein 7.
KEGG ortholog K10293
Symbol: FBXO7

Genes in model organisms
* Homo sapiens (human): FBXO7
* Mus musculus (house mouse): Fbxo7
* Arabidopsis thaliana (thale cress): AT1G23770, AT1G23780
* Rattus norvegicus (rat): Fbxo7
* Danio rerio (zebrafish): fbxo7

References
* Hsu JM et al. Fbx7 functions in the SCF complex regulating Cdk1-cyclin B-phosphorylated hepatoma up-regulated protein (HURP) proteolysis by a proline-rich region. J Biol Chem 279:32592-602 (2004) doi:10.1074/jbc.M404950200
